Protoporphyrin-IX biosynthesis in Methanosphaerula palustris (strain ATCC BAA-1556 / DSM 19958 / E1-9c)

Class: Porphyrin-containing compound metabolism

Sub-pathway: 5-aminolevulinate from L-glutamyl-tRNA(Glu)
Step 2 of 2: Glutamate-1-semialdehyde 2,1-aminomutase, gene hemL (Mpal_1726), UniProt B8GJJ2, EC 5.4.3.8
  (S)-4-amino-5-oxopentanoate = 5-aminolevulinate [RHEA:14265]
  Cofactors: pyridoxal 5'-phosphate
  Location: Cytoplasm
  Evidence for the pathway: by sequence model
